MNXR203562: reaction in the MetaNetX namespace

Reaction: S-adenosyl-L-homocysteine + fluopsin + H(+) = S-adenosyl-L-methionine + thiohydroxamate
Mass and charge balanced.
Compounds:
- S-adenosyl-L-homocysteine (MNXM1102167; chebi:57856), C14H20N6O5S, charge 0, SMILES NC1=NC=NC2=C1N=CN2[C@@H]1O[C@H](CSCC[C@H]([NH3+])C(=O)[O-])[C@@H](O)[C@H]1O
- fluopsin (MNXM1411890; chebi:231919), C2H5NOS, charge 0, SMILES CN(O)C=S
- H(+) (MNXM1; mnx:PROTON), H, charge 1, SMILES [H+]
- S-adenosyl-L-methionine (MNXM1363767; chebi:59789), C15H23N6O5S, charge 1, SMILES C[S+](CC[C@H]([NH3+])C(=O)[O-])C[C@H]1O[C@@H](N2C=NC3=C2N=CN=C3N)[C@H](O)[C@@H]1O
- thiohydroxamate (MNXM1411891; chebi:231920), CH3NOS, charge 0, SMILES [H]ON([H])C([H])=S

The same reaction in each source database:
- Rhea 82395: thiohydroxamate + S-adenosyl-L-methionine = fluopsin + S-adenosyl-L-homocysteine + H(+)
